Reaction: H2O + 2,3-Bisphospho-D-glycerate <-> Phosphate + 3-Phospho-D-glycerate (SABIO-RK)

Gallus gallus: phosphoglycerate mutase (2,3-diphosphoglycerate-dependent) (EC 5.4.2.11), PGAM1 (Q5ZLN1). Source: Purification and properties of 2,3-bisphosphoglycerate phosphatase-mutase from erythrocytes of day-old chicks (PMID 199431).
  H2O + 2,3-Bisphospho-D-glycerate => Phosphate + 3-Phospho-D-glycerate; tissue erythrocyte; activated by 2-Phosphoglycolate; pH 7.5, 37 °C; concentration(2-Phosphoglycolate) 2e-05 M, Km(2,3-Bisphospho-D-glycerate) 2.8e-06 M, concentration(unknown compound) 0.0275 mg/ml, concentration(2,3-Bisphospho-D-glycerate) 4.4e-06 to 0.0001466 M
  H2O + 2,3-Bisphospho-D-glycerate => 3-Phospho-D-glycerate + Phosphate; tissue erythrocyte; pH 7.5, 37 °C; concentration(unknown compound) 0.0275 mg/ml, Km(2,3-Bisphospho-D-glycerate) 2.4e-06 M, concentration(2,3-Bisphospho-D-glycerate) 4.4e-06 to 0.0001466 M
Homo sapiens: phosphoglycerate mutase (2,3-diphosphoglycerate-dependent) (EC 5.4.2.11), BPGM (P07738). Source: The phosphorylation of diphosphoglycerate mutase (PMID 4694722).
  2,3-Bisphospho-D-glycerate + H2O => 3-Phospho-D-glycerate + Phosphate; tissue erythrocyte; activated by 2-Phosphoglycolate; rate law Michaelis-Menten; pH 7.5, 25 °C; Km(2-Phosphoglycolate) 8e-06 M, concentration(2,3-Bisphospho-D-glycerate) 3.85e-06 M, concentration(unknown compound) 6.033e-09 katal l^-1, concentration(2-Phosphoglycolate) 1e-05 to 5e-05 M